MNXR129608: unspecific monooxygenase

Reaction: 2alpha-Methyl-19-hydroxyandrost-4-ene-3,17-dione (MNXM164176) + NADPH (MNXM738702) = 2alpha-Methyl-19-oxoandrost-4-ene-3,17-dione (MNXM164177) + NADP(+) (MNXM5)
Not balanced or not checked.
Compounds:
- 2alpha-Methyl-19-hydroxyandrost-4-ene-3,17-dione (MNXM164176; sabiorkM:25174)
- NADPH (MNXM738702; chebi:57783), C21H26N7O17P3, charge -4, SMILES NC(=O)C1=CN([C@@H]2O[C@H](COP(=O)([O-])OP(=O)([O-])OC[C@H]3O[C@@H](N4C=NC5=C4N=CN=C5N)[C@H](OP(=O)([O-])[O-])[C@@H]3O)[C@@H](O)[C@H]2O)C=CC1
- 2alpha-Methyl-19-oxoandrost-4-ene-3,17-dione (MNXM164177; sabiorkM:25244)
- NADP(+) (MNXM5; chebi:58349), C21H25N7O17P3, charge -3, SMILES NC(=O)C1=CC=C[N+]([C@@H]2O[C@H](COP(=O)([O-])OP(=O)([O-])OC[C@H]3O[C@@H](N4C=NC5=C4N=CN=C5N)[C@H](OP(=O)([O-])[O-])[C@@H]3O)[C@@H](O)[C@H]2O)=C1
EC numbers: 1.14.14.1 (unspecific monooxygenase)

The same reaction in each source database:
- SABIO-RK 10314: H+ + NADPH + 2alpha-Methyl-19-hydroxyandrost-4-ene-3,17-dione = NADP+ + 2alpha-Methyl-19-oxoandrost-4-ene-3,17-dione
